# UDP-glucosyltransferase 73C
KEGG ortholog K13496
Symbol: UGT73C
EC: 2.4.1.-

[Reactions catalysed]
- Dihydrozeatin + UDP-glucose <=> Dihydrozeatin-O-glucoside + UDP (R08076)

[Pathways]
- Zeatin biosynthesis (map00908)
- Biosynthesis of secondary metabolites (map01110)

[Functional classification]
- KEGG Orthology (KO) > Brite Hierarchies > Protein families: metabolism > Glycosyltransferases
- Glycosyltransferases > Others > Hydrophobic molecule

[Genes in model organisms]
- Arabidopsis thaliana (thale cress): UGT73C1, UGT73C2, AT2G36770, AT2G36780, DOGT1, UGT73C7
- Oryza sativa japonica (Japanese rice): 4332879, 4348200, 9271808

[Cross-references]
- CAZy: GT1

[References]
- Hou B et al. N-glucosylation of cytokinins by glycosyltransferases of Arabidopsis thaliana. J Biol Chem 279:47822-32 (2004) doi:10.1074/jbc.M409569200
